methanesulfonate monooxygenase (FMNH2)
EC 1.14.14.34
Class: Oxidoreductases > Acting on paired donors, with incorporation or reduction of molecular oxygen > With reduced flavin or flavoprotein as one donor, and incorporation of one atom of oxygen into the other donor
Systematic name: methanesulfonate,FMNH2:oxygen oxidoreductase
Also called: msuD (gene name); ssuD (gene name)

[Reaction]
* methanesulfonate + FMNH2 + O2 = formaldehyde + FMN + sulfite + H2O

[Reactions in KEGG]
* Methanesulfonic acid + Reduced FMN + Oxygen <=> FMN + Sulfite + H2O + Formaldehyde (R10206)

[Substrates]
* methanesulfonate; FMNH2; O2

[Products]
* formaldehyde; FMN; sulfite; H2O

[Pathways]
* Sulfur metabolism (map00920)
* Metabolic pathways (map01100)
* Microbial metabolism in diverse environments (map01120)

[Comment]
* The enzyme, characterized from Pseudomonas strains, allows the organisms to utilize methanesulfonate as their sulfur source. It acts in combination with a dedicated NADH-dependent FMN reductase (EC 1.5.1.42), which provides it with reduced FMN. cf. EC 1.14.13.111, methanesulfonate monooxygenase (NADH).

[Orthologs]
* alkanesulfonate monooxygenase (ssuD, msuD, K04091): E. coli ssuD

[History]
* EC 1.14.14.34 created 2016

[References]
* Kertesz MA et al. A novel reduced flavin mononucleotide-dependent methanesulfonate sulfonatase encoded by the sulfur-regulated msu operon of Pseudomonas aeruginosa. J Bacteriol 181:1464-73 (1999) PMID:10049377
* Endoh T et al. Characterization and identification of genes essential for dimethyl sulfide utilization in Pseudomonas putida strain DS1. Appl Microbiol Biotechnol 62:83-91 (2003) PMID:12835925
